Relations of Homo sapiens 5,6-EET in Recon X, through Pathway Commons
These relations were computed from reaction records, so a cited paper may support only one of the underlying steps.

5,6-EET is produced from arachidonate [PMID 8631948, 8651708, 8913342, 11451964, 15258110].